Pathway: protoporphyrin-IX biosynthesis
Organism: Aromatoleum aromaticum (strain DSM 19018 / LMG 30748 / EbN1) (Azoarcus sp. (strain EbN1))

Class: Porphyrin-containing compound metabolism

Sub-pathway: 5-aminolevulinate from L-glutamyl-tRNA(Glu)
Step 1 of 2: Glutamyl-tRNA reductase, gene hemA (AZOSEA06230), UniProt Q5P7G6, EC 1.2.1.70
  (S)-4-amino-5-oxopentanoate + tRNA(Glu) + NADP(+) = L-glutamyl-tRNA(Glu) + NADPH + H(+) [RHEA:12344]
  Function: Catalyzes the NADPH-dependent reduction of glutamyl-tRNA(Glu) to glutamate 1-semialdehyde (GSA).
  Evidence for the pathway: by sequence model
Step 2 of 2: Glutamate-1-semialdehyde 2,1-aminomutase, gene hemL (AZOSEA09400), UniProt Q5P6J6, EC 5.4.3.8
  (S)-4-amino-5-oxopentanoate = 5-aminolevulinate [RHEA:14265]
  Cofactors: pyridoxal 5'-phosphate
  Location: Cytoplasm
  Evidence for the pathway: by sequence model

Sub-pathway: coproporphyrinogen-III from 5-aminolevulinate
Step 4 of 4: Uroporphyrinogen decarboxylase, gene hemE (AZOSEA15830), UniProt Q5P4Q4, EC 4.1.1.37
  uroporphyrinogen III + 4 H(+) = coproporphyrinogen III + 4 CO2 [RHEA:19865]
  Location: Cytoplasm
  Evidence for the pathway: by sequence model

Sub-pathway: protoporphyrinogen-IX from coproporphyrinogen-III (O2 route)
Step 1 of 1: Oxygen-dependent coproporphyrinogen-III oxidase, gene hemF (AZOSEA06090), UniProt Q5P7I0, EC 1.3.3.3
  coproporphyrinogen III + O2 + 2 H(+) = protoporphyrinogen IX + 2 CO2 + 2 H2O [RHEA:18257]
  Cofactors: a divalent metal cation
  Location: Cytoplasm
  Evidence for the pathway: by sequence model
